Caption: Activation of the IRE1-bZIP60 mediated UPR pathway against ER stress. Under normal conditions, the sensor domain of IRE1 binds to the ER-luminal Binding protein (BiP) and the full-length bZIP60 is anchored in the ER membrane. In response to ER-stress, 2-C-methyl-D-erythritol-2,4-cyclopyrophosphate (MEcPP) is accumulated in the chloroplast and activates the Calmodulin-Binding Transcription Activator 3 (CAMTA3)-TF, which binds to the rapid stress response element (RSRE) and up-regulates bZIP60 expression. A1–A6 indicates the step-wise activation process of IRE1. (A1) In response to ER stress, BiP dissociates from IRE1 to assist the proper folding of the accumulated unfolded proteins. The released IRE1 is dimerized to align its cytosolic kinase domains in such a way that they trans-autophosphorylate each other to activate the RNase function. (A2) The luminal domain of IRE1 binds to the hydrophobic domain of the unfolded proteins and triggers oligomerization and clustering. (A3) The mRNAs encoding the secretory pathway proteins are promiscuously cleaved by the proteins of the regulated IRE1-dependent decay (RIDD) pathway. (A4) The basic linker region of IRE1 mediates specific recruitment and docking of the unspliced bZIP60 mRNA to IRE1 clusters where it is cleaved explicitly at the two conserved sites (CXG| XXG) present in the kissing stem–loop structure. (A5) The tRNA ligase RLG1 catalyzes the ligation of the resulting fragments of the bZIP60 mRNA. (A6) Translation of the spliced bZIP60 mRNA results in the production of the active bZIP60 protein (bZIP60s). It translocates to the nucleus forming the bZIP28-NF-Y-TFs complex. These TF-complexes bind to the ERSE element of the UPR genes and positively regulate the UPR-related downstream gene expression.
Paper: Activation of the Transducers of Unfolded Protein Response in Plants. Ganesh M. Nawkar, et al. Front Plant Sci. 2018;9:214. PMC5826264, F4
Pathway figure: Activation of the IRE1-bZIP60 mediated UPR pathway against ER stress
